An enzyme

Name of this enzyme: Transferred to 3.6.5.2
EC 3.6.1.47
Class: Hydrolases > Acting on acid anhydrides > In phosphorus-containing anhydrides

[Comment]
Transferred entry: small monomeric GTPase. Now EC 3.6.5.2, small monomeric GTPase

[History]
EC 3.6.1.47 created 2000, deleted 2003
